Curated chemical-gene interactions, Comparative Toxicogenomics Database
Organism: Rattus norvegicus

The compound results in increased expression of protein:
- Nfkbia (PMID 15963473)

Interactions in context:
- the compound inhibits the reaction [IL1B protein results in increased activity of MMP9 protein] (PMID 15963473)
- the compound inhibits the reaction [IL1B protein results in increased activity of PLAT protein] (PMID 15963473)
- the compound inhibits the reaction [IL1B protein results in increased activity of [RELA protein binds to NFKB1 protein]] (PMID 15963473)
- the compound inhibits the reaction [IL1B protein results in increased degradation of NFKBIA protein] (PMID 15963473)
- the compound inhibits the reaction [IL1B protein results in increased expression of MMP9 mRNA] (PMID 15963473)
- the compound inhibits the reaction [IL1B protein results in increased expression of PLAT mRNA] (PMID 15963473)
- the compound promotes the reaction [IL1B protein results in increased expression of SERPINE1 protein] (PMID 15963473)

Compound: RU24858 (MeSH C000589029)
